# hsa-miR-5100

Organism: Homo sapiens
Source: DIANA-TarBase

Experimentally supported targets (77):
ABHD2, ANP32E, APOOL, ARPC5, ATL3, BCL9, C5orf15, CCDC88A, CD200, CDK13, CDYL2, CELF2, CNIH1, COG8, CORO1C, CTNNB1, DCUN1D3, DEPDC1, DR1, EDEM1, EHD1, ELF1, EMC1, EXO1, FAM120A,
FIZ1, FUNDC2, GNAI3, HLA-DRA, HNRNPL, INSR, KATNAL1, KCNQ5, KLHL28, LEMD3, LONP2, LUZP1, ME2, METTL23, MMD, NCOA3, NCR3LG1, NHLRC3, NPAT, NSG2, ORMDL1, PGM1, PLA2G4A, RAB11FIP1, RAB18,
RALGPS2, RBM26, RCBTB2, RPS6, RRP15, SAFB, SIKE1, SLC12A6, SMC2, SOCS6, SPEN, SUCO, TAOK1, TATDN2, TBL1XR1, TNFAIP3, TOB2, TP53INP1, USP30, VPS36, WDR41, ZBTB10, ZC2HC1A, ZCCHC3, ZFP36,
ZFP36L1, ZNF207
